Pathway figure: Proposed role of NEDD4 in IGF-1R signaling
Paper: NEDD4: The founding member of a family of ubiquitin-protein ligases. Natasha Boase, et al. Gene. 2015 Feb 25;557(2):113-122. PMC6639052, Figure 2
Possible Homo sapiens genes, matched automatically to the figure's text: IGF1, IGF1R, IRS1, PTEN, GRB10, NEDD4

Caption: Stimulation of the IGF-1R with IGF-1 ligand results in auto-phosphorylation of the receptor, leading to phosphorylation of insulin receptor substrate 1 (IRS1) and the activation of the PI3K pathway that ultimately results in cellular growth and proliferation. PTEN has recently been shown to be a protein phosphatase for IRS-1, and NEDD4 antagonizes this phosphatase activity (). IGF-1 signalling stimulates the ubiquitination of pAKT by NEDD4 to promote the peri-nuclear trafficking of pAKT (). The adaptor protein Grb10 negatively regulates IGF-1 signalling by binding the IGF-1R, and in vivo data indicates that NEDD4 down-regulates Grb10 expression (). IGF-1R is also targeted by ubiquitin ligases such as MDM2 and c-Cbl for endocytosis and degradation.
